Automatic matches of the figure's words to Drosophila melanogaster gene names (unchecked): wg, arm, brk

Caption: A model depicting the Wg signal transduction pathway is shown. In the pathway Dsh, Arm and dTCF act positively while Zw3, Axin, APC and dSno act negatively. Based on epistasis data, we propose two possible locations were dSno may be acting (indicated as question marks) within the Wg pathway. The first possibility is that dSno cooperates with the other antagonistic proteins Zw3, dAxin and APC (representing dAPC1 and dAPC2). The second possibility is that dSno blocks Arm activity at a point subsequent to the destruction complex and prevents it from regulating Wg target genes. The embryonic Wg antagonist Brinker does not inhibit Wg functions during wing development.
Paper: The Sno Oncogene Antagonizes Wingless Signaling during Wing Development in Drosophila . Janine C. Quijano, et al. PLoS One. 2010;5(7):e11619. PMC2905394, F8
Pathway figure: Sno Oncogene Antagonizes Wingless Signaling during Wing Development in Drosophila
